Left side:
- 1-(5Z,8Z,11Z,14Z-eicosatetraenoyl)-glycerol [1-arachidonoylglycerol]: CHEBI:75612; formula C23H38O4, charge 0; SMILES CCCCC/C=C\C/C=C\C/C=C\C/C=C\CCCC(=O)OCC(O)CO
- (9Z)-octadecenoyl-CoA [oleoyl-CoA(4−)]: CHEBI:57387; formula C39H64N7O17P3S, charge -4; SMILES CCCCCCCC/C=C\CCCCCCCC(=O)SCCNC(=O)CCNC(=O)[C@H](O)C(C)(C)COP(=O)([O-])OP(=O)([O-])OC[C@H]1O[C@@H](n2cnc3c(N)ncnc32)[C@H](O)[C@@H]1OP(=O)([O-])[O-]
Right side:
- 1-(5Z,8Z,11Z,14Z-eicosatetraenoyl)-3-(9Z-octadecenoyl)-glycerol [1-arachidonoyl-3-oleoylglycerol]: CHEBI:197426; formula C41H70O5, charge 0; SMILES CCCCC/C=C\C/C=C\C/C=C\C/C=C\CCCC(=O)OCC(O)COC(=O)CCCCCCC/C=C\CCCCCCCC
- CoA [coenzyme A(4−)]: CHEBI:57287; formula C21H32N7O16P3S, charge -4; SMILES CC(C)(COP(=O)([O-])OP(=O)([O-])OC[C@H]1O[C@@H](n2cnc3c(N)ncnc32)[C@H](O)[C@@H]1OP(=O)([O-])[O-])[C@@H](O)C(=O)NCCC(=O)NCCS
Reaction SMILES (left to right): CCCCC/C=C\C/C=C\C/C=C\C/C=C\CCCC(=O)OCC(O)CO.CCCCCCCC/C=C\CCCCCCCC(=O)SCCNC(=O)CCNC(=O)[C@H](O)C(C)(C)COP(=O)([O-])OP(=O)([O-])OC[C@H]1O[C@@H](N2C=NC3=C2N=CN=C3N)[C@H](O)[C@@H]1OP(=O)([O-])[O-]>>CCCCC/C=C\C/C=C\C/C=C\C/C=C\CCCC(=O)OCC(O)COC(=O)CCCCCCC/C=C\CCCCCCCC.CC(C)(COP(=O)([O-])OP(=O)([O-])OC[C@H]1O[C@@H](N2C=NC3=C2N=CN=C3N)[C@H](O)[C@@H]1OP(=O)([O-])[O-])[C@@H](O)C(=O)NCCC(=O)NCCS
Status: approved, chemically balanced.

Enzymes curated in Swiss-Prot (2 proteins, 2 organisms):
- Homo sapiens (Human): MOGAT2, 2-acylglycerol O-acyltransferase 2 (Q3SYC2; physiological direction left-to-right; curator inference; PMID:12621063)
- Mus musculus (Mouse): Mogat2, 2-acylglycerol O-acyltransferase 2 (Q80W94; physiological direction left-to-right; by similarity)

Literature: PMID:12621063

These participants make up RHEA:77635: 1-(5Z,8Z,11Z,14Z-eicosatetraenoyl)-glycerol + (9Z)-octadecenoyl-CoA = 1-(5Z,8Z,11Z,14Z-eicosatetraenoyl)-3-(9Z-octadecenoyl)-glycerol + CoA
Specific form of: a 1-acylglycerol + an acyl-CoA = a 1,3-diacylglycerol + CoA (RHEA:77571)
